MNXR174129: beta1,4-N-acetylgalactosaminyltransferase III

Reaction: UDP-N-acetyl-alpha-D-galactosamine + CPD-8595 = UDP + CPD-8945
Not balanced or not checked.
EC numbers: 2.4.1.244 (N-acetyl-beta-glucosaminyl-glycoprotein 4-beta-N-acetylgalactosaminyltransferase)

The same reaction in each source database:
- ModelSEED rxn17589 (beta1,4-N-acetylgalactosaminyltransferase III; 2.4.1.244-RXN.c; N-acetyl-beta-glucosaminyl-glycoprotein 4-beta-N-acetylgalactosaminyltransferase; UDP-N-acetyl-D-galactosamine:N-acetyl-D-glucosaminyl-group beta-1,4-N-acetylgalactosaminyltransferase; UDP-N-acetyl-D-galactosamine:N-acetyl-beta-D-glucosaminyl-group 4-beta-N-acetylgalactosaminyltransferase; beta1,4-N-acetylgalactosaminyltransferase IV; beta4GalNAc-T3; beta4GalNAc-T4): UDP-N-acetyl-D-galactosamine + CPD-8595 = UDP + H+ + CPD-8945
